Inositol 1,3,4,5,6-pentakisphosphate (cpd00943) in ModelSEED biochemistry

formula C6H7O21P5, charge -10, mass 575.0; SMILES O=P([O-])([O-])O[C@@H]1[C@@H](OP(=O)([O-])[O-])[C@H](OP(=O)([O-])[O-])[C@H](O)[C@H](OP(=O)([O-])[O-])[C@H]1OP(=O)([O-])[O-]; InChIKey CTPQAXVNYGZUAJ-KXXVROSKSA-D

Synonyms: 1D-myo-inositol 1,3,4,5,6-pentakisphosphate; 1D-myo-Inositol 1,3,4,5,6-pentakisphosphate; 1D-myo-inositol (1,3,4,5,6)-pentakisphosphate; D-myo-inositol 1,3,4,5,6-pentakisphosphate; D-myo-Inositol 1,3,4,5,6-pentakisphosphate; D-myo-inositol (1,3,4,5,6)-pentakisphosphate; I(1,3,4,5,6)P5; Ins(1,3,4,5,6)P5

KEGG C01284; MetaCyc CPD-1107; ChEBI 57733; BiGG mi13456p

Formed in:
- ATP + Inositol 1,3,4,6-tetrakisphosphate <=> ADP + H+ + Inositol 1,3,4,5,6-pentakisphosphate (rxn02489, EC 2.7.1.140)
- ATP + Inositol 3,4,5,6-tetrakisphosphate <=> ADP + H+ + Inositol 1,3,4,5,6-pentakisphosphate (rxn02490, EC 2.7.1.134)
- ATP + Inositol 1,4,5,6-tetrakisphosphate <=> ADP + H+ + Inositol 1,3,4,5,6-pentakisphosphate (rxn04041, EC 2.7.1.151)
- H2O + Phytate <=> Phosphate + Inositol 1,3,4,5,6-pentakisphosphate (rxn09991, EC 3.1.3.62, 3.1.3.8)
- ATP + Inositol 1,3,4,5-tetrakisphosphate <=> ADP + H+ + Inositol 1,3,4,5,6-pentakisphosphate (rxn13344, EC 2.7.1.151)
- H2O + Diphosphoinositol tetrakisphosphate <=> Phosphate + H+ + Inositol 1,3,4,5,6-pentakisphosphate (rxn13386)
- H2O + DIPHOSPHO-1D-MYO-INOSITOL-TETRAKISPHOSPH => Phosphate + 2 H+ + Inositol 1,3,4,5,6-pentakisphosphate (rxn21266, EC 3.6.1.52)
- 2 ATP + Ins(1,4,5)P3 <=> 2 ADP + 2 H+ + Inositol 1,3,4,5,6-pentakisphosphate (rxn23463, EC 2.7.1.151)
- H2O + 1D-myo-inositol 6-diphospho-(1,2,4,5)-tetrakisphosphate => Phosphate + 2 H+ + Inositol 1,3,4,5,6-pentakisphosphate (rxn54672)
Consumed in:
- ATP + Inositol 1,3,4,5,6-pentakisphosphate => ADP + H+ + Phytate (rxn03519, EC 2.7.1.158)
- ATP + Inositol 1,3,4,5,6-pentakisphosphate <=> ADP + Diphosphoinositol tetrakisphosphate (rxn13387)
- H2O + Inositol 1,3,4,5,6-pentakisphosphate <=> Phosphate + Inositol 1,4,5,6-tetrakisphosphate (rxn21246, EC 3.1.3.-)
- H2O + Inositol 1,3,4,5,6-pentakisphosphate <=> Phosphate + Inositol 3,4,5,6-tetrakisphosphate (rxn21256, EC 3.1.3.-)
- ATP + H+ + Inositol 1,3,4,5,6-pentakisphosphate <=> ADP + DIPHOSPHO-1D-MYO-INOSITOL-TETRAKISPHOSPH (rxn24025, EC 2.7.4.21)
- Inositol 1,3,4-trisphosphate + Inositol 1,3,4,5,6-pentakisphosphate <=> Inositol 1,3,4,6-tetrakisphosphate + Inositol 3,4,5,6-tetrakisphosphate (rxn56889)
- Inositol 1,3,4-trisphosphate + Inositol 1,3,4,5,6-pentakisphosphate <=> Inositol 1,3,4,5-tetrakisphosphate + Inositol 3,4,5,6-tetrakisphosphate (rxn56890)